ABHD17A (Homo sapiens): relations recorded in Comparative Toxicogenomics Database
This database curates links between chemicals and genes. Its gene-to-gene pairs are inferred by rule, often only because both genes are linked to the same chemical, so the cited papers may not show a direct effect.

ABHD17A is affected by Arsenic [PMID 18414638, 25304211]; CGP 52608 [PMID 28238834]; Delta(9)-tetrahydrocannabinol [PMID 32103029]; Resveratrol [PMID 23557933]; Selenium [PMID 19244175]; aristolochic acid A [PMID 33212167]; benzo[a]pyrene [PMID 30157460]; bisphenol A [PMID 31601247]; fulvestrant [PMID 31601247]; nickel sulfate [PMID 22714537]; sodium arsenite [PMID 22714537]; tert-butyl hydroperoxide [PMID 15336504]; trichostatin A [PMID 28542535]; valproic acid [PMID 29154799].
ABHD17A is in a complex with RORA.